FERD3L (Fer3 like bHLH transcription factor)
Homo sapiens, CollecTRI2

Regulator class: DNA-binding transcription factor
Content: signed links from curated resources and from text mining of abstracts (ExTRI2); counts in brackets are statements of an increase or a decrease

Repressed targets (2):
- HES1 (hes family bHLH transcription factor 1): ExTRI2 (0 up, 3 down); PMID 20460368
- NKX2-2 (NK2 homeobox 2): ExTRI2; PMID 24401371

Targets with no sign in the literature, given a positive sign by the database's default rules (3):
- FOXA2 (forkhead box A2): ExTRI2; PMID 23254923
- NR4A2 (nuclear receptor subfamily 4 group A member 2): ExTRI2; PMID 23254923
- SHH (sonic hedgehog signaling molecule): ExTRI2; PMID 23254923
